# L-glutamate-5-semialdehyde:NADP+ 5-oxidoreductase (phosphorylating)
KEGG reaction R03313

Equation
L-Glutamate 5-semialdehyde + Orthophosphate + NADP+ <=> L-Glutamyl 5-phosphate + NADPH + H+

Compounds
- NADPH (C00005, C21H30N7O17P3)
- NADP+ (C00006, C21H29N7O17P3)
- Orthophosphate (C00009, H3PO4)
- H+ (C00080, H)
- L-Glutamate 5-semialdehyde (C01165, C5H9NO3)
- L-Glutamyl 5-phosphate (C03287, C5H10NO7P)

Substrate-product pairs
- NADPH / NADP+ (RC00001)
- L-Glutamate 5-semialdehyde / L-Glutamyl 5-phosphate (RC00684)

Pathways
- Arginine and proline metabolism (map00330)
- Carbapenem biosynthesis (map00332)
- Metabolic pathways (map01100)
- Biosynthesis of secondary metabolites (map01110)
- Biosynthesis of amino acids (map01230)

Modules
- Proline biosynthesis, glutamate => proline (M00015)

Enzymes
- glutamate-5-semialdehyde dehydrogenase (EC 1.2.1.41)

Orthologs
- glutamate-5-semialdehyde dehydrogenase (proA, K00147): budding yeast PRO2; E. coli proA
- delta-1-pyrroline-5-carboxylate synthetase (ALDH18A1, P5CS, K12657): human ALDH18A1; Arabidopsis P5CS1, P5CS2

Cross-references
- RHEA: 19544
